# (2,6daraHex4Me)1 (LFuc4Ac2Me)1 (LRha2Me)1 (LRha2Me4Me)1
KEGG glycan G12409

Properties:
- Mass: 698.8
- Composition: (2,6daraHex4Me)1 (LFuc4Ac2Me)1 (LRha2Me)1 (LRha2Me4Me)1

Cross-references:
- CCSD
- GlyTouCan: G61928FB
- JCGGDB: JCGG-STR013683
